L1CAM (Homo sapiens): relations recorded in Comparative Toxicogenomics Database
Gene-to-gene relations here were derived automatically, often by joining two papers through a shared chemical. They need not mean that one gene acts on the other.

L1CAM has its expression controlled by NOG [PMID 27188386]; TGFB1 [PMID 30165855].
L1CAM is affected by 17beta-estradiol [PMID 16474171, 19167446, 30165855, 31646340]; 4,4'-sulfonyldiphenol [PMID 31601247]; 5-aza-2'-deoxycytidine [PMID 21095227]; 5-fluorouracil [PMID 15352031]; Aflatoxin B2 alpha [PMID 30157460]; Altertoxin II [PMID 32022557]; Copper [PMID 20971185]; Enterolactone [PMID 19167446]; FR900359 [PMID 37730182]; PP2 [PMID 29109170]; Resveratrol [PMID 19167446]; acrylamide [PMID 32763439]; aflatoxin B1 [PMID 30157460]; aldehyde [PMID 25014914]; all-trans-retinoic acid [PMID 34742744]; antimycin A [PMID 33512557]; aristolochic acid A [PMID 33212167]; arsenite(3-) [PMID 31646340, 33053406]; atrazine [PMID 22378314]; azoxystrobin [PMID 33512557]; benzo[a]pyrene [PMID 27901495, 30157460]; benzo[a]pyrene diol epoxide I [PMID 20018196]; bis(2-ethylhexyl) phthalate [PMID 31163220]; bisphenol A [PMID 16474171, 25181051, 25594700, 32156529]; butanal [PMID 26079696].
L1CAM is affected by cadmium atom [PMID 31646340, 31738976, 36114956]; carbamazepine [PMID 25979313]; cisplatin [PMID 27392435]; coumestrol [PMID 19167446]; cyclosporin A [PMID 25562108]; deguelin [PMID 33512557]; diallyl trisulfide [PMID 28574600]; dioxygen [PMID 28574600]; dorsomorphin [PMID 27188386]; entinostat [PMID 26272509, 27188386]; ethanol [PMID 8609170, 21931691]; fulvestrant [PMID 31646340]; genistein [PMID 16474171]; iron dichloride [PMID 35984750]; ivermectin [PMID 32959892]; lificiguat [PMID 28574600]; methanol [PMID 29109170]; methylmercury chloride [PMID 26272509, 27188386]; octanol [PMID 18165316]; panobinostat [PMID 26272509, 27188386]; paracetamol [PMID 26690555]; pentanal [PMID 26079696]; phenylmercury acetate [PMID 27188386]; picoxystrobin [PMID 33512557]; polychlorobiphenyl [PMID 16474171].
L1CAM is affected by potassium chromate [PMID 22714537]; progesterone [PMID 18070364]; propanal [PMID 26079696]; pyrimidifen [PMID 33512557]; ribonucleotide; saracatinib [PMID 29109170]; silicon dioxide [PMID 25895662]; sodium arsenite [PMID 12016162, 25879800, 34032870, 35314868, 37682722]; tebufenpyrad [PMID 33512557]; thifluzamide [PMID 33512557]; trichostatin A [PMID 24935251, 26272509, 26705709, 27188386]; triclosan [PMID 30510588]; valproic acid [PMID 23179753, 24849673, 24935251, 25979313, 26272509, 26705709 and 3 more]; vorinostat [PMID 26272509].